Candidate Homo sapiens genes, from OCR of the figure and alias matching: ATF6, EIF2A, XBP1, ATF4

Caption: Potential for therapeutic modulation of the UPR. Strong ER stress and activation of the UPR triggers apoptosis. In contrast, mild UPR activation induces a beneficial ER hormetic response by reducing the load of misfolded proteins and by activating cellular protective mechanisms such as an antioxidant response and autophagy. The PERK–ATF4 pathway plays a key role in ER adaptation. PERK phosphorylates Nrf2, which promotes transcription of antioxidant genes. PERK mediates phosphorylation of eIF2α and ATF4-dependent transcriptional activation of autophagy genes. ATF6-dependent induction of XBP1 is also important for ER adaptation and is required for cytoprotection via induction of autophagy. Specific degradation of death receptor 5 (DR5) mRNA by RIDD contributes to ER adaptation and cytoprotection
Paper: Getting the better of ER stress. Bertrand Mollereau, et al. J Cell Commun Signal. 2014 Dec;8(4):311-321. PMC4390799, Fig. 1
Pathway figure: For therapeutic modulation of the UPR
